Kinetic measurements of one enzymatic reaction
Burkholderia pseudomallei: D-glycero-beta-D-manno-heptose-7-phosphate kinase (EC 2.7.1.167), wcbL (H7C745). Source: Unraveling the B. pseudomallei Heptokinase WcbL: From Structure to Drug Discovery (PMID 26687481).
  forward direction

Reaction: ATP + WcbL <-> Enzyme-ligand complex (SABIO-RK)